One subsystem of OptFlux repository model iMG746, a genome-scale metabolic model of an organism that the file does not name: 15 reactions and 23 genes.

reaction | equation | compartment | EC | gene rule | PMID
enolase | D-Glycerate-2-phosphate ⇌ H2O + Phosphoenolpyruvate | cytoplasm | 4.2.1.11 | Mbar_A2850 | -
pyruvate kinase | ADP + H + Phosphoenolpyruvate → ATP + Pyruvate | cytoplasm | 2.7.1.40 | Mbar_A0175 | -
phosphoenolpyruvate synthase | ATP + H2O + Pyruvate → AMP + 2 H + Phosphoenolpyruvate + Phosphate | cytoplasm | 2.7.9.2 | Mbar_A2223 or Mbar_A3094 or Mbar_A3264 | -
pyruvate decarboxylase | H + Pyruvate → Acetaldehyde + CO2 | cytoplasm | 4.1.1.1 | Mbar_A1429 | -
ADP specific glucokinase | ADP + D-Glucose → AMP + D-Glucose-6-phosphate + H | cytoplasm | - | Mbar_A2004 or Mbar_A2005 | -
glucose 6 phosphate isomerase | D-Glucose-6-phosphate ⇌ D-Fructose-6-phosphate | cytoplasm | 5.3.1.9 | Mbar_A1750 | -
ADP specific phosphofructokinase | ADP + D-Fructose-6-phosphate → AMP + D-Fructose-1-6-bisphosphate + H | cytoplasm | - | Mbar_A2004 or Mbar_A2005 | -
fructose bisphosphate aldolase | D-Fructose-1-6-bisphosphate ⇌ Dihydroxyacetone-phosphate + Glyceraldehyde-3-phosphate | cytoplasm | 4.1.2.13 | Mbar_A0753 or Mbar_A0920 | -
triose phosphate isomerase | Dihydroxyacetone-phosphate ⇌ Glyceraldehyde-3-phosphate | cytoplasm | 5.3.1.1 | Mbar_A0934 | -
glyceraldehyde 3 phosphate dehydrogenase | Glyceraldehyde-3-phosphate + Nicotinamide-adenine-dinucleotide + Phosphate ⇌ 3-Phospho-D-glyceroyl-phosphate + H + Nicotinamide-adenine-dinucleotide--reduced | cytoplasm | 1.2.1.12, 1.2.1.59 | Mbar_A2189 or Mbar_A3564 | -
acylphosphatase | 3-Phospho-D-glyceroyl-phosphate + H2O → 3-Phospho-D-glycerate + H + Phosphate | cytoplasm | 3.6.1.7 | Mbar_A3282 | -
phosphoglycerate kinase | 3-Phospho-D-glycerate + ATP ⇌ 3-Phospho-D-glyceroyl-phosphate + ADP | cytoplasm | 2.7.2.3 | Mbar_A1808 or Mbar_A3562 | -
glyceraldehyde 3 phosphate dehydrogenase NAD P   phosphorylating | Glyceraldehyde-3-phosphate + Nicotinamide-adenine-dinucleotide-phosphate + Phosphate ⇌ 3-Phospho-D-glyceroyl-phosphate + H + Nicotinamide-adenine-dinucleotide-phosphate--reduced | cytoplasm | - | Mbar_A2189 or Mbar_A3564 | -
phosphoglycerate mutase | D-Glycerate-2-phosphate ⇌ 3-Phospho-D-glycerate | cytoplasm | 5.4.2.1, 5.4.2.11, 5.4.2.12 | Mbar_A0860 or Mbar_A1223 or Mbar_A2222 or Mbar_A2961 or Mbar_A3283 | -
fructose bisphosphatase | D-Fructose-1-6-bisphosphate + H2O → D-Fructose-6-phosphate + Phosphate | cytoplasm | 3.1.3.11 | Mbar_A1836 | -

Genes: Mbar_A3282, Mbar_A2850, Mbar_A0753, Mbar_A0920, Mbar_A1836, Mbar_A2189, Mbar_A3564, Mbar_A2004, Mbar_A2005, Mbar_A1750, Mbar_A1808, Mbar_A3562, Mbar_A0860, Mbar_A1223, Mbar_A2222, Mbar_A2961, Mbar_A3283, Mbar_A2223, Mbar_A3094, Mbar_A3264, Mbar_A0175, Mbar_A1429, Mbar_A0934

Subsystem: GlycolysisGluconeogenesis